EC 4.2.1.82, xylonate dehydratase (SABIO-RK enzyme)
Other names: D-xylonate hydro-lyase (2-dehydro-3-deoxy-D-xylonate-forming); D-xylo-aldonate dehydratase; D-xylonate dehydratase; D-xylonate hydro-lyase
Class: Lyases > Carbon-oxygen lyases > Hydro-lyases

Reactions measured:
- D-Xylonate <-> H2O + 2-Dehydro-3-deoxy-D-xylonate
- D-Gluconate <-> H2O + 2-Dehydro-3-deoxy-D-gluconate